Relations of Homo sapiens TELO2 in PhosphoSitePlus, through Pathway Commons

TELO2 has its phosphorylation controlled by CSNK2A1 [PMID 20864032, 23263282, 24656813, 24657168].